MNXR203570: reaction in the MetaNetX namespace

Reaction: reduced [NADPH--hemoprotein reductase] + (S)-2,3-epoxysqualene + O2 = oxidized [NADPH--hemoprotein reductase] + (3S,22S)-2,3:22,23-diepoxysqualene + H2O
Not balanced or not checked.
Compounds:
- reduced [NADPH--hemoprotein reductase] (MNXM1090405; rheaG:11964)
- (S)-2,3-epoxysqualene (MNXM727928; chebi:15441), C30H50O, charge 0, SMILES CC(C)=CCC/C(C)=C/CC/C(C)=C/CC/C=C(\C)CC/C=C(\C)CC[C@@H]1OC1(C)C
- O2 (MNXM735438; chebi:15379), O2, charge 0, SMILES O=O
- oxidized [NADPH--hemoprotein reductase] (MNXM1090406; rheaG:11965)
- (3S,22S)-2,3:22,23-diepoxysqualene (MNXM745486; chebi:138307), C30H50O2, charge 0, SMILES C/C(=C\CC/C=C(\C)CC/C=C(\C)CC[C@@H]1OC1(C)C)CC/C=C(\C)CC[C@@H]1OC1(C)C
- H2O (WATER; mnx:WATER), H2O, charge 0, SMILES [H]O[H]

The same reaction in each source database:
- Rhea 82435: (S)-2,3-epoxysqualene + reduced [NADPH--hemoprotein reductase] + O2 = (3S,22S)-2,3:22,23-diepoxysqualene + oxidized [NADPH--hemoprotein reductase] + H2O + H(+)
